# Cntnap1
Organism: Mus musculus
Protein name: Contactin-associated protein 1

Receptors in cell-cell communication lists:
Rtn4 (Reticulon-4): listed by Baccin 2020, OmniPath ligrecextra; most lists have ligand and receptor the other way round; membrane ligand; curators' verdict: not expressed; PMID 14592966
Cntn1 (Contactin-1): listed by NicheNet v1; predicted
Nfasc (Neurofascin): listed by ConnectomeDB2025; inferred from the human pair; PMID 11839274
Nlgn1 (Neuroligin-1): listed by NicheNet v1; predicted
Ptprb (Receptor-type tyrosine-protein phosphatase beta): listed by NicheNet v1; predicted